GlcC regulon
Oceanospirillum sp. MED92, RegPrecise 3

Biological process: Glycolate utilization
Effector: Glycolate
Regulator family: GntR/Others
Regulator locus tag: MED92_02419
Regulog: GlcC - Oceanospirillales/Alteromonadales
Regulator type: Transcription factor
Regulation mode: repressor (activator)
Size: 4 genes in 2 operons
Method: comparative genomics reconstruction; positions are relative to the first gene's start codon

Regulated operons:
- glcC. Site: AACTGGTCTGACCAAGA at -43 (score 5). Genes: glcC (MED92_02419): Glycolate utilization operon transcriptional activator GlcC.
- lldE-lldF-lldG. Site: TCTTGGTCAGACCAGTT at -154 (score 5). Genes: lldE (MED92_02414): L-lactate dehydrogenase, Fe-S oxidoreductase subunit LldE; lldF (MED92_02409): L-lactate dehydrogenase, Iron-sulfur cluster-binding subunit LldF; lldG (MED92_02404): L-lactate dehydrogenase, subunit LldG.
